# MIER2 histone deacetylase complex, HDAC1 variant
Organism: Homo sapiens
Complex Portal accession: CPX-9163
Also called: MIER2 transcriptional corepressor complex

Class I histone deacetylase complex with a role in transcriptional repression, by acting as an epigenetic eraser removing acetyl groups from histone tails. This results in the loss of binding sites for regulatory reader proteins and causes chromatin compaction by restoring the positive charge on histone tails. May act downstream of the Polycomb repressive 2 family of complexes to expand regions of repressed chromatin and may bind and deposit histone octamers onto nucleosome-depleted regions of DNA.

Gene Ontology: histone deacetylase complex (GO:0000118); transcription corepressor activity (GO:0003714); histone deacetylase activity (GO:0004407)

Components:
HDAC1 (Histone deacetylase 1, UniProt Q13547)
MIER2 (Mesoderm induction early response protein 2, UniProt Q8N344)

EC: 3.5.1.98
Rhea reactions: RHEA:58196
Evidence: biological system reconstruction evidence based on paralogy evidence used in manual assertion (ECO:0005546)
References: PMID 28046085, PMID 12482978, PMID 37099381